# 5-O-(Indol-3-ylacetyl-myo-inositol) D-galactoside
KEGG compound C04695

Properties
Formula: C22H29NO12
Exact mass: 499.1690
Mol weight: 499.46

Reactions
UDP-alpha-D-galactose + Indole-3-acetyl-myo-inositol <=> UDP + 5-O-(Indol-3-ylacetyl-myo-inositol) D-galactoside (R04334, EC 2.4.1.156)

Cross-references
PubChem: 7273
ChEBI: 17391 182762
J-GLOBAL: J2.752.958E
